Role of methyltransferase-like enzyme 3 and methyltransferase-like enzyme 14 in urological cancers
Role of methyltransferase-like enzyme 3 and methyltransferase-like enzyme 14 in urological cancers. Zijia Tao, et al. PeerJ. 2020;8:e9589. PMC7382367, F3

The red arrows in the figure represent the promoting effect. There are not many researches on METTL3 in prostate cancer compared with kidney cancer and bladder cancer. It is certain that it plays a role in oncogenesis by affecting downstream pathway SHH-GLI1, ITGB1, and LEF1-Wnt/β-catenin. At present, there is no research on the pathway of METTL14 in prostate cancer.

Candidate Homo sapiens genes, from OCR of the figure and alias matching: METTL3, CTNNB1, LEF1, ITGB1, CCND1
Candidate Mus musculus genes, from OCR of the figure and alias matching: Mettl3, Ctnnb1, Lef1, Itgb1, Ccnd1
